Ribavirin Drug Metabolism Action Pathway (SMP0143250, PW144918)

Organism: Homo sapiens
Category: Metabolite Pathway / Drug Action

Compounds and other labels in the diagram
Ribavirin